Drug: Fluperamide (USAN/INN)
KEGG drug D04224

## Properties
  Formula: C30H32ClF3NO3
  Exact mass: 546.2023
  Mol weight: 547.03

## Efficacy
  Antiperistaltic

## Cross-references
  CAS: 53179-10-5
  PubChem: 47206170
  NIKKAJI: J10.086B
